Persiathiacin A, Persiathiacin B biosynthetic gene cluster from Actinokineospora sp. UTMC 2448 (MIBiG BGC0003297)

Organism: Actinokineospora sp. UTMC 2448 (NCBI taxon 2268449)
Biosynthetic class: ribosomal, RiPP (RiPP type Thiopeptide; precursor peptide perM)
Locus: CP031087, positions 2544416-2605135. Evidence linking the locus to the compound: Heterologous expression [doi:10.1021/acsinfecdis.4c00502]
Annotation: completeness unknown, quality questionable.

Compounds
- Persiathiacin A: C80H91N13O30S5, 1873.4600 Da; SMILES OC1C2C3C4=NC(C(NC(C5=NC(C6=NC(C7=NC(C(NC(C(N)=O)=C)=O)=CS7)=C(OC(O8)C(O)C(OC)C(OC)C8C)C=C6C9=NC(C(N[C@@H](C(O)C)C(N/C(C%10=NC(C(N3)=O)=CS%10)=C(OC)\C)=O)=O)=CS9)=CS5)COC(C%11=C(C%12=C(C=CC=C%12N%11O)COC1=O)CO2)=O)=O)=C(OC(C(C%13OC)OC)OC(C)C%13OC(O%14)CCC(OC(O%15)CC(O)C(O)C%15C)C%14C)S4; bioactivity: Cytotoxicity; structure evidence: NMR [doi:10.1021/acsinfecdis.4c00502]; Mass spectrometry [doi:10.1021/acsinfecdis.4c00502]
- Persiathiacin B: C80H91N13O31S5, 1889.4547 Da; SMILES OC1C2C3C4=NC(C(NC(C5=NC(C6=NC(C7=NC(C(NC(C(N)=O)=C)=O)=CS7)=C(OC(O8)C(O)C(OC)C(OC)C8C)C=C6C9=NC(C(N[C@@H](C(O)C)C(N/C(C%10=NC(C(N3)=O)=CS%10)=C(OC)\C)=O)=O)=CS9)=CS5)COC(C%11=C(C%12=C(C=CC=C%12N%11O)COC1=O)CO2)=O)=O)=C(OC(C(C%13OC)OC)OC(C)C%13OC(O%14)C(O)CC(OC(O%15)CC(O)C(O)C%15C)C%14C)S4; structure evidence: NMR [doi:10.1021/acsinfecdis.4c00502]; Mass spectrometry [doi:10.1021/acsinfecdis.4c00502]

References: doi:10.1021/acsinfecdis.4c00502, doi:10.1021/acsinfecdis.4c00503